Pentose phosphate pathway in Cryptococcus deneoformans (strain JEC21 / ATCC MYA-565) (Cryptococcus neoformans var. neoformans serotype D)

Class: Carbohydrate degradation

Sub-pathway: D-ribose 5-phosphate from D-ribulose 5-phosphate (non-oxidative stage)
Step 1 of 1: Ribose-5-phosphate isomerase, gene RKI1 (CND05060), UniProt P0CR18, EC 5.3.1.6
  aldehydo-D-ribose 5-phosphate = D-ribulose 5-phosphate [RHEA:14657]
  Location: Cytoplasm
